One subsystem of OptFlux repository model iCM925, a genome-scale metabolic model of an organism that the file does not name: 2 reactions and 4 genes.

1. NADH dehydrogenase (ubiquinone-8 & 3 protons), EC 1.6.5.3
   2 h + 2 nadh + 2 q8 => 2 nad + 2 q8h2  (cytoplasm)
   Genes: Cbei_2994 or Cbei_4112

2. Inorganic diphosphatase, EC 3.6.1.1
   h2o + ppi => h + 2 pi  (cytoplasm)
   Genes: Cbei_5050 or Cbei_4245

Genes: Cbei_2994, Cbei_4112, Cbei_5050, Cbei_4245

Subsystem: Oxidative phosphorylation